# VTN
Organism: Homo sapiens

Complexes listed under this subunit:
VTN x2 [PDB; PDB:7rj9, PDB:6o5e]
Vitronectin-PAI-1 complex: VTN, SERPINE1 [ComplexPortal, PDB; PMID 1698787, 10821827, 21837240, 12808446, 14755292, 1695900; PDB:1oc0]